Regulon: NrdR regulon
Species: Idiomarina loihiensis L2TR
Database: RegPrecise 3
Biological process: Deoxyribonucleotide biosynthesis
Effector: Deoxyribonucleotides
Regulator family: NrdR
Regulator locus tag: IL1871
Regulog: NrdR - Alteromonadales
Regulator type: Transcription factor
Regulation mode: repressor
Size: 5 genes in 2 operons
Method: comparative genomics reconstruction; positions are relative to the first gene's start codon

Regulated operons:
- nrdA-nrdB-yfaE. Sites: ACACTAGATATTGTGT at -95 (score 5.6); GCACAATATCTTGTGG at -54 (score 5.4). Genes: nrdA (IL1363): Ribonucleotide reductase of class Ia (aerobic), alpha subunit (EC 1.17.4.1); nrdB (IL1364): Ribonucleotide reductase of class Ia (aerobic), beta subunit (EC 1.17.4.1); yfaE (IL1365): Ferredoxin.
- nrdG-nrdD. Sites: GCACAATATGTAGTGA at -50 (score 4.9); TAACAATATATGGTGT at -19 (score 4). Genes: nrdG (IL0187): Ribonucleotide reductase of class III (anaerobic), activating protein (EC 1.97.1.4); nrdD (IL0188): Ribonucleotide reductase of class III (anaerobic), large subunit (EC 1.17.4.2).
